Pathway figure: Hypoxia‐inducible factors: coupling glucose metabolism and redox regulation with induction of the breast cancer stem cell phenotype
Paper: Hypoxia‐inducible factors: coupling glucose metabolism and redox regulation with induction of the breast cancer stem cell phenotype. Gregg L Semenza. EMBO J. 2017 Feb 1;36(3):252-259. PMC5286373, F2
Possible Homo sapiens genes, matched automatically to the figure's text: PDK1, G6PD, PHGDH, LDHA

Caption: The first reaction of the EMP converts glucose (Glc) to glucose 6‐phosphate (G6P), which is either converted to fructose 6‐phosphate (F6P) or shunted to the pentose phosphate pathway (PPP) by glucose‐6‐phosphate dehydrogenase (G6PD), which converts G6P to 6‐phosphogluconate (6PG). Five steps later in the EMP, 3‐phosphoglycerate (3PG) is either converted to 2‐phosphoglycerate (2PG) or shunted to the serine synthesis pathway (SSP) by phosphoglycerate dehydrogenase (PHGDH), which converts 3PG to 3‐phosphohydroxypyruvate (3PHP). The PPP generates cytosolic NADPH, whereas the SSP can lead to the generation of either cytosolic or mitochondrial NADPH. Cellular O2 availability determines flux through these pathways in breast cancer cells: Hypoxia represses G6PD expression and induces the expression of PHGDH, LDHA, and PDK1. PEP, phospho‐enol‐pyruvate; Pyr, pyruvate; Lac, lactate; GLY, glycolytic end‐product.
